N-(2,4-dichloro-5-(4-(difluoromethyl)-4,5-dihydro-3-methyl-5-oxo-1H-1,2,4-triazol-1-yl)phenyl)methanesulfonamide
Homo sapiens, Comparative Toxicogenomics Database, MeSH C475571

Interactions in context:
- BCL2 protein results in decreased susceptibility to N-(2,4-dichloro-5-(4-(difluoromethyl)-4,5-dihydro-3-methyl-5-oxo-1H-1,2,4-triazol-1-yl)phenyl)methanesulfonamide (PMID 15475374)

Effects on cell and tissue processes:
- [sodium arsenite affects heterocycle metabolic process] which results in increased abundance of N-(2,4-dichloro-5-(4-(difluoromethyl)-4,5-dihydro-3-methyl-5-oxo-1H-1,2,4-triazol-1-yl)phenyl)methanesulfonamide, in Hep G2 Cells (PMID 38734222)
